ERK cascade ( FGF signaling pathway )

Organism: Homo sapiens
Source: INOH (Pathway Commons 12) MI0023805

References, PMID: 15082862

Steps in order:

Step 1: Phosphorylation
Inputs: MEK1/2(MKK1/2)
Outputs: MEK1/2(MKK1/2)_p {phosphorylated}
Compartment: cytosol
Catalyst: Raf
Where:
  MEK1/2(MKK1/2): any of MAP2K2, MAP2K1
  MEK1/2(MKK1/2)_p: any of MAP2K2, MAP2K1
  Raf: any of RAF1, BRAF, ARAF
References, PMID: 16111545, 15689573, 15082862
Followed by: step 2

Step 2: Phosphorylation
Inputs: ERK1/2
Outputs: ERK1/2_p {phosphorylated}
Compartment: cytosol
Catalyst: MEK1/2(MKK1/2)_p {phosphorylated}
Where:
  ERK1/2: any of MAPK3, MAPK1
  ERK1/2_p: any of MAPK3, MAPK1
References, PMID: 16111545, 15689573, 15082862
Followed by: step 3

Step 3: Translocation
Inputs: ERK1/2_p {phosphorylated} [cytosol]
Outputs: ERK1/2_p {phosphorylated} [nucleus]
References, PMID: 15689573
Followed by: step 4

Step 4: Phosphorylation
Inputs: ETS
Outputs: ETS_p
Compartment: nucleus
Catalyst: ERK1/2_p {phosphorylated}
Where:
  ETS: any of ELK4, ETS1, SPI1, ELK3, ETV6, ETV5, ETS2, ELK1, FLI1, ERG
  ETS_p: any of ELK4, ETS1, SPI1, ELK3, ETV6, ETV5, ETS2, ELK1, FLI1, ERG
References, PMID: 15082862

Participating genes (17): ARAF, BRAF, ELK1, ELK3, ELK4, ERG, ETS1, ETS2, ETV5, ETV6, FLI1, MAP2K1, MAP2K2, MAPK1, MAPK3, RAF1, SPI1